Compound: Linifolin A
KEGG compound C09496

[Properties]
- Formula: C17H20O5
- Exact mass: 304.1311
- Mol weight: 304.34

[Classification]
- Phytochemical compounds > Terpenoids > Sesquiterpenoids (C15) > Pseudoguaianolide

[Cross-references]
- CAS: 5988-99-8
- PubChem: 11687
- KNApSAcK: C00003318
- NIKKAJI: J16.009A
